PHB synthesis route
Autotrophic bacterial production of polyhydroxyalkanoates using carbon dioxide as a sustainable carbon source. Ganesan Sathiyanarayanan, et al. Front Bioeng Biotechnol. 2025;13(NA). PMC12174442, F5

PHB synthesis route. Common metabolic pathway of the photoautotrophic (Cyanobacteria) and chemolithoautotrophic bacteria (C. necator) for the biosynthesis of PHB utilising CO2 as the primary carbon source
